A KEGG ortholog group

[Functional classification]
  KEGG Orthology (KO) > Brite Hierarchies > Protein families: genetic information processing > Messenger RNA biogenesis
  Messenger RNA biogenesis > Eukaryotic type > mRNA surveillance and transport factors > Transport factors > TREX complex

Name of this ortholog: THO complex subunit MFT1
KEGG ortholog K18714
Symbol: MFT1

[Genes in model organisms]
  Saccharomyces cerevisiae (budding yeast): MFT1

[Cross-references]
  GO: 0032947
  TC: 3.A.22.1.1

[References]
  Jimeno S et al. The yeast THO complex and mRNA export factors link RNA metabolism with transcription and genome instability. EMBO J 21:3526-35 (2002) doi:10.1093/emboj/cdf335
